Pramipexole
Homo sapiens, Comparative Toxicogenomics Database, MeSH D000077487

Interactions in context:
- Pramipexole binds to and results in increased activity of DRD2 protein (PMID 10728880)
- Pramipexole binds to and results in increased activity of DRD3 protein (PMID 10728880)
